Reaction: 2-Deoxy-D-glucose [side 1] + H(+) [side 2] + N(pros)-phospho-L-histidine residue [side 2] = Protein-Histidines [side 2] + 2-deoxy-D-glucose 6-phosphate [side 2]
Mass and charge balanced. Transport between compartments.
Compounds:
- 2-Deoxy-D-glucose (MNXM1364319; sabiorkM:1609), C6H12O5, charge 0, SMILES OC[C@H]1O[C@@H](O)C[C@@H](O)[C@@H]1O
- H(+) (MNXM1; mnx:PROTON), H, charge 1, SMILES [H+]
- N(pros)-phospho-L-histidine residue (MNXM726468; chebi:64837), C6H6N3O4P*2, charge -2, SMILES [*]N[C@@H](CC1=CN=CN1P(=O)([O-])[O-])C([*])=O
- Protein-Histidines (MNXM680853; seedM:cpd27934), C6H8N3O*2, charge 1, SMILES [*][NH2+][C@@H](CC1=CNC=N1)C([*])=O
- 2-deoxy-D-glucose 6-phosphate (MNXM730537; chebi:84760), C6H11O8P, charge -2, SMILES O=P([O-])([O-])OC[C@H]1OC(O)C[C@@H](O)[C@@H]1O

The same reaction in each source database:
- ModelSEED: 2-Deoxy-D-glucose [outside] + PTSH-PHOSPHORYLATED [inside] = 2-Deoxy-D-glucose 6-phosphate [inside] + Protein-Histidines [inside]

Names: protein-N(pi)-phosphohistidine--D-glucose phosphotransferase
EC numbers: 2.7.1.199 (protein-N(pi)-phosphohistidine--D-glucose phosphotransferase)
Source identifiers: ModelSEED rxn41325
MetaNetX MNXR183981
